Pathway: L-tryptophan biosynthesis
Organism: Chlamydia trachomatis serovar L2 (strain ATCC VR-902B / DSM 19102 / 434/Bu)

Class: Amino-acid biosynthesis

Sub-pathway: L-tryptophan from chorismate
Step 3 of 5: N-(5'-phosphoribosyl)anthranilate isomerase, gene trpF (CTL0581), UniProt B0B7P4, EC 5.3.1.24
  N-(5-phospho-beta-D-ribosyl)anthranilate = 1-(2-carboxyphenylamino)-1-deoxy-D-ribulose 5-phosphate [RHEA:21540]
  Evidence for the pathway: by sequence model
